L-leucine biosynthesis in Haemophilus influenzae (strain PittEE)

Class: Amino-acid biosynthesis

Sub-pathway: L-leucine from 3-methyl-2-oxobutanoate
Step 1 of 4: 2-isopropylmalate synthase, gene leuA (CGSHiEE_07035), UniProt A5UD85, EC 2.3.3.13
  3-methyl-2-oxobutanoate + acetyl-CoA + H2O = (2S)-2-isopropylmalate + CoA + H(+) [RHEA:21524]
  Cofactors: Mn(2+)
  Location: Cytoplasm
  Function: Catalyzes the condensation of the acetyl group of acetyl-CoA with 3-methyl-2-oxobutanoate (2-ketoisovalerate) to form 3-carboxy-3-hydroxy-4-methylpentanoate (2-isopropylmalate).
  Evidence for the pathway: by sequence model
Step 2 of 4: 3-isopropylmalate dehydratase large subunit, gene leuC (CGSHiEE_07025), UniProt A5UD83, EC 4.2.1.33
  (2R,3S)-3-isopropylmalate = (2S)-2-isopropylmalate [RHEA:32287]
  Cofactors: [4Fe-4S] cluster
  Function: Catalyzes the isomerization between 2-isopropylmalate and 3-isopropylmalate, via the formation of 2-isopropylmaleate.
  Evidence for the pathway: by sequence model
Step 2 of 4: 3-isopropylmalate dehydratase small subunit, gene leuD (CGSHiEE_07020), UniProt A5UD82, EC 4.2.1.33
  (2R,3S)-3-isopropylmalate = (2S)-2-isopropylmalate [RHEA:32287]
  Function: Catalyzes the isomerization between 2-isopropylmalate and 3-isopropylmalate, via the formation of 2-isopropylmaleate.
  Evidence for the pathway: by sequence model
